mercaptosteroid 4
Rattus norvegicus, Comparative Toxicogenomics Database, MeSH C000600816

Mercaptosteroid 4 results in increased expression of mRNA:
- Errfi1 (PMID 25851902)

Interactions in context:
- mercaptosteroid 4 inhibits the reaction [IL1B protein results in increased expression of CCL2 mRNA] (PMID 25851902)
- mercaptosteroid 4 inhibits the reaction [IL1B protein results in increased secretion of CCL2 protein] (PMID 25851902)
- mercaptosteroid 4 inhibits the reaction [IL1B protein results in increased expression of CCL20 mRNA] (PMID 25851902)
- mercaptosteroid 4 inhibits the reaction [IL1B protein results in increased secretion of CCL20 protein] (PMID 25851902)

Effects on cell and tissue processes:
- mercaptosteroid 4 results in increased negative regulation of transcription by RNA polymerase II, in Insulin-Secreting Cells, Cell Line, Tumor (PMID 25851902)
- mercaptosteroid 4 results in increased positive regulation of cell death, in Insulin-Secreting Cells, Cell Line, Tumor (PMID 25851902)
- mercaptosteroid 4 inhibits the reaction [IL1B protein results in increased positive regulation of NF-kappaB transcription factor activity], in Insulin-Secreting Cells, Cell Line, Tumor (PMID 25851902)
